Organism: Lactobacillus delbrueckii subsp. bulgaricus (strain ATCC 11842 / DSM 20081 / BCRC 10696 / JCM 1002 / NBRC 13953 / NCIMB 11778 / NCTC 12712 / WDCM 00102 / Lb 14)

Sub-pathway: UDP from UMP (UMPK route)
Step 1 of 1: Uridylate kinase, gene pyrH (Ldb1343), UniProt Q1G9N8, EC 2.7.4.22
  UMP + ATP = UDP + ADP [RHEA:24400]
  Regulation: Allosterically activated by GTP. Inhibited by UTP.
  Location: Cytoplasm
  Evidence for the pathway: by sequence model

Sub-pathway: CTP from UDP
Step 2 of 2: CTP synthase, gene pyrG (Ldb0354), UniProt Q1GBQ2, EC 6.3.4.2
  UTP + L-glutamine + ATP + H2O = CTP + L-glutamate + ADP + phosphate + 2 H(+) [RHEA:26426]
  L-glutamine + H2O = L-glutamate + NH4(+) [RHEA:15889]
  UTP + NH4(+) + ATP = CTP + ADP + phosphate + 2 H(+) [RHEA:16597]
  Regulation: Allosterically activated by GTP, when glutamine is the substrate; GTP has no effect on the reaction when ammonia is the substrate. The allosteric effector GTP functions by stabilizing the protein conformation that binds the tetrahedral intermediate(s) formed during glutamine hydrolysis. Inhibited by the product CTP, via allosteric rather than competitive inhibition.
  Function: Catalyzes the ATP-dependent amination of UTP to CTP with either L-glutamine or ammonia as the source of nitrogen. Regulates intracellular CTP levels through interactions with the four ribonucleotide triphosphates.
  Evidence for the pathway: by sequence model

Pathway: CTP biosynthesis via de novo pathway (pyrimidine metabolism) in Lactobacillus delbrueckii subsp. bulgaricus (strain ATCC 11842 / DSM 20081 / BCRC 10696 / JCM 1002 / NBRC 13953 / NCIMB 11778 / NCTC 12712 / WDCM 00102 / Lb 14).
